# AT1G75920, GDSL esterase/lipase EXL5 (Arabidopsis thaliana)

Lipid-related gene in the LIPID MAPS Proteome Database (LMP010342). Gene ID 843925. UniProt Q94CH5.

Synonyms: T4O12.14; T4O12_14
GO function: lipase activity (IEA)
GO process: lipid metabolic process (IEA)
Domains: Lipase, GDSL; Lipase, GDSL, active site